4-hydroxyphenylacetate degradation: steps and enzymes across species

Class: Aromatic compound metabolism. Curated in 32 organisms.

Sub-pathway: pyruvate and succinate semialdehyde from 4-hydroxyphenylacetate
Step 1 of 7:
- 4-hydroxyphenylacetate 3-monooxygenase oxygenase component (EC 1.14.14.9), 5 proteins: 4-hydroxyphenylacetate + FADH2 + O2 = 3,4-dihydroxyphenylacetate + FAD + H2O + H(+)
- 4-hydroxyphenylacetate 3-monooxygenase reductase component (EC 1.5.1.36), 5 proteins: a reduced flavin + NAD(+) = an oxidized flavin + NADH + 2 H(+)
- 4-hydroxyphenylacetate 3-monooxygenase reductase component (EC 1.5.1.37), 1 protein: FADH2 + NAD(+) = FAD + NADH + 2 H(+)
- 4-hydroxyphenylacetate 3-monooxygenase, reductase component (EC 1.5.1.36), 1 protein: a reduced flavin + NAD(+) = an oxidized flavin + NADH + 2 H(+)
- p-hydroxyphenylacetate 3-hydroxylase, reductase component (EC 1.5.1.36), 1 protein: a reduced flavin + NAD(+) = an oxidized flavin + NADH + 2 H(+)
- p-hydroxyphenylacetate 3-hydroxylase, oxygenase component (EC 1.14.14.9), 1 protein: 4-hydroxyphenylacetate + FMNH2 + O2 = 3,4-dihydroxyphenylacetate + FMN + H2O + H(+); 4-hydroxyphenylacetate + FADH2 + O2 = 3,4-dihydroxyphenylacetate + FAD + H2O + H(+)
- Probable 4-hydroxyphenylacetate 3-monooxygenase (EC 1.14.14.9), 1 protein: 4-hydroxyphenylacetate + FADH2 + O2 = 3,4-dihydroxyphenylacetate + FAD + H2O + H(+)
Step 2 of 7:
- 3,4-dihydroxyphenylacetate 2,3-dioxygenase (EC 1.13.11.15), 1 protein: 3,4-dihydroxyphenylacetate + O2 = 2-hydroxy-5-carboxymethylmuconate semialdehyde + H(+)
Step 3 of 7:
- 5-carboxymethyl-2-hydroxymuconate semialdehyde dehydrogenase (EC 1.2.1.60), 1 protein: 2-hydroxy-5-carboxymethylmuconate semialdehyde + NAD(+) + H2O = (2E,4Z)-5-hydroxypenta-2,4-diene-1,2,5-tricarboxylate + NADH + 2 H(+)
Step 4 of 7:
- 4-hydroxyphenylacetate degradation bifunctional isomerase/decarboxylase (EC 5.3.3.10, 4.1.1.68), 2 proteins: (2E,4Z)-5-hydroxypenta-2,4-diene-1,2,5-tricarboxylate = (3E,5R)-5-carboxy-2-oxohept-3-enedioate; (3E,5R)-5-carboxy-2-oxohept-3-enedioate + H(+) = (4Z)-2-oxohept-4-enedioate + CO2
- 5-carboxymethyl-2-hydroxymuconate Delta-isomerase (EC 5.3.3.10), 1 protein: (2E,4Z)-5-hydroxypenta-2,4-diene-1,2,5-tricarboxylate = (3E,5R)-5-carboxy-2-oxohept-3-enedioate
- Homoprotocatechuate catabolism bifunctional isomerase/decarboxylase (EC 5.3.3.10, 4.1.1.68), 1 protein: (2E,4Z)-5-hydroxypenta-2,4-diene-1,2,5-tricarboxylate = (3E,5R)-5-carboxy-2-oxohept-3-enedioate; (3E,5R)-5-carboxy-2-oxohept-3-enedioate + H(+) = (4Z)-2-oxohept-4-enedioate + CO2
Step 5 of 7:
- 4-hydroxyphenylacetate degradation bifunctional isomerase/decarboxylase (EC 5.3.3.10, 4.1.1.68), 2 proteins: (2E,4Z)-5-hydroxypenta-2,4-diene-1,2,5-tricarboxylate = (3E,5R)-5-carboxy-2-oxohept-3-enedioate; (3E,5R)-5-carboxy-2-oxohept-3-enedioate + H(+) = (4Z)-2-oxohept-4-enedioate + CO2
- Homoprotocatechuate catabolism bifunctional isomerase/decarboxylase (EC 5.3.3.10, 4.1.1.68), 1 protein: (2E,4Z)-5-hydroxypenta-2,4-diene-1,2,5-tricarboxylate = (3E,5R)-5-carboxy-2-oxohept-3-enedioate; (3E,5R)-5-carboxy-2-oxohept-3-enedioate + H(+) = (4Z)-2-oxohept-4-enedioate + CO2
Step 6 of 7:
- 2-oxo-hept-4-ene-1,7-dioate hydratase (EC 4.2.1.163), 1 protein: (4Z)-2-oxohept-4-enedioate + H2O = (4S)-4-hydroxy-2-oxoheptanedioate
Step 7 of 7:
- 4-hydroxy-2-oxo-heptane-1,7-dioate aldolase (EC 4.1.2.52), 26 proteins: 4-hydroxy-2-oxoheptanedioate = succinate semialdehyde + pyruvate
